Relations of Homo sapiens KRTAP4-1 in Comparative Toxicogenomics Database, through Pathway Commons

KRTAP4-1 is affected by Resveratrol [PMID 23557933]; aflatoxin B1 [PMID 27153756]; aldehyde [PMID 25014914]; benzo[a]pyrene [PMID 27901495]; butanal [PMID 26079696]; pentanal [PMID 26079696]; propanal [PMID 26079696]; silicon dioxide [PMID 25895662].